Insulin-like growth factor pathway
Expression levels of insulin-like growth factors and receptors in hepatocellular carcinoma: a retrospective study. Yun Shin Chun, et al. World J Surg Oncol. 2014;12:231-231. PMC4112617, Figure 1

Insulin-like growth factor pathway. Bioavailability of the ligands IGF-1 and IGF-2 is regulated by IGF binding proteins. The insulin receptor and IGF-1R are tyrosine kinase cell-surface receptors that recruit and phosphorylate adaptor proteins belonging to the insulin receptor substrate or SHC family, leading to activation of the PI3K/Akt and MAPK signaling cascades. IGF-2R lacks an intracellular tyrosine kinase domain and leads to IGF-2 degradation. IGF-1, insulin-like growth factor-1; IGF-1R, insulin-like growth factor-1 receptor; IGF-2, insulin-like growth factor-2; IGF-2R, insulin-like growth factor-2 receptor; IRS, insulin receptor substrate; MAPK, mitogen-activated protein kinase; P13K/Akt, phosphatidylinositide 3-kinase/Akt; SHC, Src homology 2 domain-containing transforming protein 1.

Candidate Homo sapiens genes, from OCR of the figure and alias matching: IGF2, IGF1, IGF1R, IGF2R
